Tetrahydrofolate interconversion in Haemophilus influenzae (strain ATCC 51907 / DSM 11121 / KW20 / Rd)

Class: One-carbon metabolism

Member: 5-formyltetrahydrofolate cyclo-ligase, gene HI_0858, UniProt P44905, EC 6.3.3.2
  (6S)-5-formyl-5,6,7,8-tetrahydrofolate + ATP = (6R)-5,10-methenyltetrahydrofolate + ADP + phosphate [RHEA:10488]
Member: Bifunctional protein FolD, gene folD (HI_0609), UniProt P44313, EC 1.5.1.5, 3.5.4.9
  (6R)-5,10-methylene-5,6,7,8-tetrahydrofolate + NADP(+) = (6R)-5,10-methenyltetrahydrofolate + NADPH [RHEA:22812]
  (6R)-5,10-methenyltetrahydrofolate + H2O = (6R)-10-formyltetrahydrofolate + H(+) [RHEA:23700]
  Function: Catalyzes the oxidation of 5,10-methylenetetrahydrofolate to 5,10-methenyltetrahydrofolate and then the hydrolysis of 5,10-methenyltetrahydrofolate to 10-formyltetrahydrofolate.
  Evidence for the pathway: by sequence model
Member: Serine hydroxymethyltransferase, gene glyA (HI_0889), UniProt P43844, EC 2.1.2.1
  (6R)-5,10-methylene-5,6,7,8-tetrahydrofolate + glycine + H2O = (6S)-5,6,7,8-tetrahydrofolate + L-serine [RHEA:15481]
  Cofactors: pyridoxal 5'-phosphate
  Location: Cytoplasm
  Function: Catalyzes the reversible interconversion of serine and glycine with tetrahydrofolate (THF) serving as the one-carbon carrier. This reaction serves as the major source of one-carbon groups required for the biosynthesis of purines, thymidylate, methionine, and other important biomolecules. Also exhibits THF-independent aldolase activity toward beta-hydroxyamino acids, producing glycine and aldehydes, via a retro-aldol mechanism.
  Evidence for the pathway: by sequence model
Member: 5,10-methylenetetrahydrofolate reductase, gene metF (HI_1444), UniProt P45208, EC 1.5.1.54
  (6R)-5,10-methylene-5,6,7,8-tetrahydrofolate + NADH + H(+) => (6S)-5-methyl-5,6,7,8-tetrahydrofolate + NAD(+) [RHEA:19821]
  Cofactors: FAD
  Function: Catalyzes the NADH-dependent reduction of 5,10-methylenetetrahydrofolate to 5-methyltetrahydrofolate. Is required to provide the methyl group necessary for methionine synthetase to convert homocysteine to methionine; the methyl group is given by 5-methyltetrahydrofolate.
